Regulon: FlpA regulon
Species: Lactobacillus reuteri JCM 1112
Database: RegPrecise 3
Biological process: Heavy metal resistance
Effector: Oxygen
Regulator family: CRP
Regulator locus tag: LAR_1338
Regulog: FlpA - Lactobacillaceae
Regulator type: Transcription factor
Regulation mode: activator (repressor)
Size: 3 genes in 2 operons
Method: comparative genomics reconstruction; positions are relative to the first gene's start codon

Regulated operons:
- copZ. Site: AAATTGATGATAATCAATTT at -69 (score 5.7). Genes: copZ (LAR_1340): Copper chaperone.
- dps-flpA. Site: AAATTGATGATAATCAATTT at -298 (score 5.7). Genes: dps (LAR_1339): Non-specific DNA-binding protein Dps / Iron-binding ferritin-like antioxidant protein / Ferroxidase (EC 1.16.3.1); flpA (LAR_1338): Heavy metal resistance transcriptional regulator FlpA, Crp family.
